enabled by LEPROT Hsap
Organism: Homo sapiens
Type: Gene Ontology causal activity model
Gene products: LEPROT, LEPROTL1

Activities:
1. molecular sequestering activity, enabled by LEPROT [direct assay: PMID 18042720, PMID 21454707]

2. molecular sequestering activity, enabled by LEPROTL1 [direct assay: PMID 21454707]